Candidate Homo sapiens genes, from OCR of the figure and alias matching: GSDMD, NLRP3, GSDME

Caption: PTMs of pyroptosis-related proteinsIn the pyroptotic pathway, key molecules such as GSDMD, GSDME, and NLRP3 are finely regulated by site-specific PTMs, including ubiquitination, phosphorylation, and acetylation. K48-linked ubiquitination facilitates GSDMD degradation, whereas K63-linked chains promote NLRP3 assembly and signal amplification. Deubiquitination of distinct chain types modulates membrane association and pore-formation thresholds. Phosphorylation, dephosphorylation, and stress-associated modifications of NLRP3 regulate its assembly efficiency with ASC and caspase-1. Acetylation and phosphorylation of GSDME influence the stability, membrane localization, and oligomerization of N-GSDME. Collectively, these PTMs determine protein stability, subcellular localization, pore-forming capacity, and inflammatory amplification, thereby shaping the overall magnitude of pyroptotic signaling. The figure was created with BioRender.com.PTMs, post-translational modifications; GSDMD, gasdermin D; GSDME, gasdermin E
Paper: Pyroptosis in endometritis: Molecular mechanisms, pathogenic roles, and therapeutic opportunities. Yongyan Lu, et al. iScience. 2026 May 15;29(5). PMC13185782, F4
Pathway figure: PTMs of pyroptosis-related proteinsIn the pyroptotic pathway, key molecules such as GSDMD, GSDME, and NLRP3 are finely regulated by site-specific PTMs, including ubiquitination, phosphorylation, and acetylation
